Organism: Rattus norvegicus (Rat)

Sub-pathway: malonyl-CoA from acetyl-CoA
Step 1 of 1: Acetyl-CoA carboxylase 1, gene Acaca, UniProt P11497, EC 6.4.1.2
  hydrogencarbonate + acetyl-CoA + ATP => malonyl-CoA + ADP + phosphate + H(+) [RHEA:11308]
  Cofactors: Mg(2+), Mn(2+), biotin
  Regulation: Inhibited by phosphorylation (By similarity). Citrate promotes oligomerization of the protein into filaments that correspond to the most active form of the carboxylase (By similarity).
  Location: Cytoplasm, cytosol
  Evidence for the pathway: by similarity

Pathway: malonyl-CoA biosynthesis (lipid metabolism) in Rattus norvegicus (Rat).
